EC 2.6.1.19: 4-aminobutyrate-2-oxoglutarate transaminase (BRENDA) (part 3 of 5)

Tao, Y.H.; Xu, H.B.; Yang, X.L. Inactivation of GABA transaminase by 4-acryloylphenol (2006), Bioorg. Med. Chem. Lett., 16, 3719-3722.
Organisms: Rattus norvegicus
Substrates and products: 4-aminobutanoate + 2-oxoglutarate -> 4-oxobutanoate + L-glutamate
Cofactors: pyridoxal 5'-phosphate (dependent)
Inhibitors (-): 4-acryloylphenol (potent inhibitor); 4-hydroxybenzaldehyde (potent inhibitor)
Ki: 0.47 mM for 4-acryloylphenol
Source tissue: brain
Names used: GABA transaminase; GABA-T

Tao, Y.H.; Yuan, Z.; Tang, X.Q.; Xu, H.B.; Yang, X.L. Inhibition of GABA shunt enzymes activity by 4-hydroxybenzaldehyde derivatives (2006), Bioorg. Med. Chem. Lett., 16, 592-595.
Organisms: Homo sapiens
Substrates and products: 4-aminobutanoate + 2-oxoglutarate -> 4-oxobutanoate + L-glutamate
Cofactors: pyridoxal 5'-phosphate
Inhibitors (-): 4-hydroxybenzaldehyde (IC50: 0.0165 mM, competitive inhibition); 4-hydroxybenzylamine (IC50: 0.0154 mM, competitive inhibition)
IC50: 0.0154 mM for 4-hydroxybenzylamine (IC50: 0.0154 mM, competitive inhibition); 0.0165 mM for 4-hydroxybenzaldehyde (IC50: 0.0165 mM, competitive inhibition)
Source tissue: brain
Names used: GABA transaminase; GABA-T

Yuan, H.; Silverman, R.B. Structural modifications of (1S,3S)-3-amino-4-difluoromethylenecyclopentanecarboxylic acid, a potent irreversible inhibitor of GABA aminotransferase (2007), Bioorg. Med. Chem. Lett., 17, 1651-1654.
Organisms: Homo sapiens
Substrates and products: 4-aminobutanoate + 2-oxoglutarate -> 4-oxobutanoate + L-glutamate
Cofactors: pyridoxal 5'-phosphate
Inhibitors (-): (1S,3S)-3-amino-4-difluoromethylenecyclopentanecarboxylic acid (potent irreversible inhibitor); (1S,4S)-2-(difluoromethylidene)-4-(1H-tetrazol-5-yl)cyclopentanamine (time-dependent inactivation, ratio kinact/KI value at pH 8.0 is 2.48 per min and mM); S-vigabatrin (ratio kinact/KI is1.7 per min and mM at pH 8.5, 0.11per min and mM at pH 6.5, respectively); vigabatrin
Ki: 3.75 mM for (1S,4S)-2-(difluoromethylidene)-4-(1H-tetrazol-5-yl)cyclopentanamine (pH 6.5)
Source tissue: brain
pH optimum: 8; 8.5
Names used: GABA aminotransferase

Martyniuk, C.J.; Awad, R.; Hurley, R.; Finger, T.E.; Trudeau, V.L. Glutamic acid decarboxylase 65, 67, and GABA-transaminase mRNA expression and total enzyme activity in the goldfish (Carassius auratus) brain (2007), Brain Res., 1147, 154-166.
Organisms: Carassius auratus
Protein: Q2PZI2 (Q2PZI2: fragment)
Substrates and products: 4-aminobutanoate + 2-oxoglutarate -> 4-oxobutanoate + L-glutamate
Cofactors: pyridoxal 5'-phosphate (0.01 mM)
Source tissue: brain; brain (transcripts of gamma-aminobutanoate transaminase and glutamic acid decarboxylase 65, and glutamic acid decarboxylase 67 are detected throughout the brain, largely in the ventral and medial regions of telencephalon, nucleus preopticus, nucleus recessus lateralis of the hypothalamus, and Purkinje cell layer of the cerebellum. Enzyme activity of gamma-aminobutanoate transaminase is highest in the hypothalamus and optic textum. Gamma-aminobutanoate transaminase activity is significantly higher than total glutamic acid decarboxylase activity); hypothalamus; hypothalamus (enzyme activity of gamma-aminobutanoate transaminase is highest in the hypothalamus and optic textum); nucleus preopticus (transcripts of gamma-aminobutanoate transaminase and glutamic acid decarboxylase 65, and glutamic acid decarboxylase 67 are detected throughout the brain, largely in the ventral and medial regions of telencephalon, nucleus preopticus, nucleus recessus lateralis of the hypothalamus, and Purkinje cell layer of the cerebellum); nucleus recessus lateralis (transcripts of gamma-aminobutanoate transaminase and glutamic acid decarboxylase 65, and glutamic acid decarboxylase 67 are detected throughout the brain, largely in the ventral and medial regions of telencephalon, nucleus preopticus, nucleus recessus lateralis of the hypothalamus, and Purkinje cell layer of the cerebellum); optic tectum; Purkinje cell (transcripts of gamma-aminobutanoate transaminase and glutamic acid decarboxylase 65, and glutamic acid decarboxylase 67 are detected throughout the brain, largely in the ventral and medial regions of telencephalon, nucleus preopticus, nucleus recessus lateralis of the hypothalamus, and Purkinje cell layer of the cerebellum); tectum mesencephali (enzyme activity of gamma-aminobutanoate transaminase is highest in the hypothalamus and optic tectum); telencephalon (transcripts of gamma-aminobutanoate transaminase and glutamic acid decarboxylase 65, and glutamic acid decarboxylase 67 are detected throughout the brain, largely in the ventral and medial regions of telencephalon, nucleus preopticus, nucleus recessus lateralis of the hypothalamus, and Purkinje cell layer of the cerebellum)
Names used: GABA transaminase; GABA-T

Choi, J.H.; Lee, D.U. A new citryl glycoside from Gastrodia elata and its inhibitory activity on GABA transaminase (2006), Chem. Pharm. Bull., 54, 1720-1721.
Organisms: Rattus norvegicus
Substrates and products: 4-aminobutanoate + 2-oxoglutarate -> 4-oxobutanoate + L-glutamate
Cofactors: pyridoxal 5'-phosphate
Inhibitors (-): gastrodigenin (30.87% inhibition at 0.01 mM); trimethylcitryl-beta-D-galactopyranoside (56.8% inhibition at 0.01 mM); Valproic acid (65.4% inhibition at 0.01 mM)
Names used: GABA transaminase

Andersen, G.; Andersen, B.; Dobritzsch, D.; Schnackerz, K.D.; Piskur, J. A gene duplication led to specialized gamma-aminobutyrate and beta-alanine aminotransferase in yeast (2007), FEBS J., 274, 1804-1817.
Organisms: Lachancea kluyveri, Saccharomyces cerevisiae, Schizosaccharomyces pombe
Protein: PYD4 (A5H0J5), UGA1 (A5H0J6) (PYD4 (A5H0J5): isoform Pyd4, involved in both beta-alanine and gamma-aminobutanoic acid transamination; UGA1 (A5H0J6): isoform Uga1) [Lachancea kluyveri]; UGA1 (P17649) (isoform Uga1) [Saccharomyces cerevisiae]; uga1 (O13837) (isoform Uga1) [Schizosaccharomyces pombe]
Substrates and products: 4-aminobutanoate + 2-oxoglutarate <=> 4-oxobutanoate + L-glutamate [Lachancea kluyveri]; 4-aminobutanoate + 2-oxoglutarate -> 4-oxobutanoate + L-glutamate [Saccharomyces cerevisiae, Schizosaccharomyces pombe, Lachancea kluyveri]; beta-alanine + 2-oxoglutarate -> malonic semialdehyde + L-glutamate [Saccharomyces cerevisiae, Schizosaccharomyces pombe, Lachancea kluyveri]; does not use pyruvate as amino acceptor [Lachancea kluyveri]
Cofactors: pyridoxal 5'-phosphate [Lachancea kluyveri]
KM: 0.22 mM for 2-oxoglutarate (pH 8.0, 30°C) [Lachancea kluyveri]; 0.22 mM for 2-oxoglutarate (in 100 mM potassium phosphate (pH 8.0), 0.1 mM pyridoxal 5'-phosphate) [Lachancea kluyveri]; 2.1 mM for 2-oxoglutarate (pH 8.0, 30°C) [Lachancea kluyveri]; 3.2 mM for gamma-aminobutanoate (pH 8.0, 30°C) [Lachancea kluyveri]; 3.2 mM for 4-aminobutanoate (in 100 mM potassium phosphate (pH 8.0), 0.1 mM pyridoxal 5'-phosphate) [Lachancea kluyveri]; 7.6 mM for beta-Alanine (pH 8.0, 30°C) [Lachancea kluyveri]
Specific activity: 0.1 µmol/min/mg (substrate beta-alanine, discontinuous determination of glutamate using glutamate dehydrogenase in the presence of 10 M hydrazine, pH 8.0, 30°C) [Lachancea kluyveri]; 0.13 µmol/min/mg (substrate beta-alanine, continuous assay using malonic semialdehyde decarboxylase and alcohol dehydrogenase, pH 8.0, 30°C) [Lachancea kluyveri]; 0.14 µmol/min/mg (substrate beta-alanine, discontinuous determination of glutamate using glutamate dehydrogenase in the presence of 10 M hydrazine, pH 8.0, 30°C) [Schizosaccharomyces pombe]; 0.15 µmol/min/mg (substrate beta-alanine, discontinuous determination of glutamate using glutamate dehydrogenase in the presence of 10 M hydrazine, pH 8.0, 30°C) [Saccharomyces cerevisiae]; 0.75 µmol/min/mg (substrate gamma-aminobutanoate, continuous assay with succinate dehydrogenase, pH 8.0, 30°C) [Lachancea kluyveri]; 1.6 µmol/min/mg (substrate gamma-aminobutanoate, continuous assay using malonic semialdehyde decarboxylase and alcohol dehydrogenase, pH 8.0, 30°C) [Lachancea kluyveri]; 3.52 µmol/min/mg (substrate beta-alanine, discontinuous determination of glutamate using glutamate dehydrogenase in the presence of 10 M hydrazine, pH 8.0, 30°C) [Lachancea kluyveri]; 3.6 µmol/min/mg (substrate gamma-aminobutanoate, continuous assay using malonic semialdehyde decarboxylase and alcohol dehydrogenase, pH 8.0, 30°C) [Saccharomyces cerevisiae]; 3.67 µmol/min/mg (continuous assay using malonic semialdehyde decarboxylase and alcohol dehydrogenase, pH 8.0, 30°C) [Schizosaccharomyces pombe]; 4.5 µmol/min/mg (substrate beta-alanine, continuous assay using malonic semialdehyde decarboxylase and alcohol dehydrogenase, pH 8.0, 30°C) [Lachancea kluyveri]; 12.8 µmol/min/mg (using 4-aminobutanoate as substrate) [Lachancea kluyveri]; 12.8 µmol/min/mg (substrate gamma-aminobutanoate, continuous assay with succinate dehydrogenase, pH 8.0, 30°C) [Lachancea kluyveri]
Subunits: dimer (2 * 56000, SDS-PAGE) [Lachancea kluyveri]
Molecular weight: 56000 Da (2 * 56000, SDS-PAGE) [Lachancea kluyveri]; 98000 Da (PAGE) [Lachancea kluyveri]; 111000 Da (PAGE) [Lachancea kluyveri]
pH optimum: 8 [Lachancea kluyveri]
pH range: 7-9 (more than 70% of maximum activity) [Lachancea kluyveri]
Storage: 4°C, 12 days, 57% residual activity [Saccharomyces cerevisiae, Schizosaccharomyces pombe, Lachancea kluyveri]
Cloning: expressed in Escherichia coli BL-21(DE3) cells [Lachancea kluyveri]; expression as His-tagged protein [Saccharomyces cerevisiae, Schizosaccharomyces pombe, Lachancea kluyveri]
Purification: nickel-chelating Sepharose chromatography and Sepharose S12 gel filtration [Lachancea kluyveri]
Names used: gamma-aminobutyrate aminotransferase [Lachancea kluyveri]; SkUga1p [Lachancea kluyveri]

Lu, H.; Silverman, R.B. Fluorinated conformationally restricted gamma-aminobutyric acid aminotransferase inhibitors (2006), J. Med. Chem., 49, 7404-7412.
Organisms: Sus scrofa
Substrates and products: 4-aminobutanoate + 2-oxoglutarate -> 4-oxobutanoate + L-glutamate
Cofactors: pyridoxal 5'-phosphate
Inhibitors (-): (1R,4S)-4-amino-3-fluorocyclopent-2-enecarboxylic acid (weak reversible inhibition in the presence of beta-mercaptoethanol); (1R,4S)-4-amino-3-pentafluoroethylcyclopent-2-enecarboxylic acid (weak reversible inhibition in the presence of beta-mercaptoethanol); (1R,4S)-4-amino-3-trifluoromethylcyclopent-2-enecarboxylic acid (irreversible inhibition in the presence of beta-mercaptoethanol); (1S,3S)-(Z)-3-amino-4-(2,2,2-trifluoroethylidene)cyclopentanecarboxylic acid (inhibition in the presence of beta-mercaptoethanol); (1S,3S)-3-amino-4-(2,2,2-trifluoro-1-trifluoromethylethylidene)-cyclopentanecarboxylic acid (weak reversible inhibition in the presence of beta-mercaptoethanol); vigabatrin
Ki: 1.3 mM for (1R,4S)-4-amino-3-fluorocyclopent-2-enecarboxylic acid (in potassium diphosphate buffer (pH 8.5)); 2.8 mM for (1R,4S)-4-amino-3-pentafluoroethylcyclopent-2-enecarboxylic acid (in potassium diphosphate buffer (pH 8.5)); 4.2 mM for (1S,3S)-3-amino-4-(2,2,2-trifluoro-1-trifluoromethylethylidene)-cyclopentanecarboxylic acid (in potassium diphosphate buffer (pH 8.5))
Source tissue: brain
Names used: GABA aminotransferase; GABA-AT; gamma-aminobutyric acid aminotransferase

Patel, A.B.; de Graaf, R.A.; Martin, D.L.; Battaglioli, G.; Behar, K.L. Evidence that GAD65 mediates increased GABA synthesis during intense neuronal activity in vivo (2006), J. Neurochem., 97, 385-396.
Organisms: Rattus norvegicus
Substrates and products: 4-aminobutanoate + 2-oxoglutarate -> 4-oxobutanoate + L-glutamate
Inhibitors (-): gabaculine (IC50: 0.0018 mM, potent and irreversible inhibitor); vigabatrin (IC50: 0.35 mM)
IC50: 0.0018 mM for gabaculine (IC50: 0.0018 mM, potent and irreversible inhibitor); 0.35 mM for vigabatrin (IC50: 0.35 mM)
Source tissue: brain
Names used: GABA-T

Martyniuk, C.J.; Chang, J.P.; Trudeau, V.L. The effects of GABA agonists on glutamic acid decarboxylase, GABA-transaminase, activin, salmon gonadotrophin-releasing hormone and tyrosine hydroxylase mRNA in the goldfish (Carassius auratus) neuroendocrine brain (2007), J. Neuroendocrinol., 19, 390-396.
Organisms: Carassius auratus
Inhibitors (-): Baclofen (injection of 0.01 mg/g body weight reduces GABA-T mRNA level 2fold; i.p. injection of sexually regressed female goldfish results in significant increase in serum luteinising hormone after 6 h. About 2fold decrease both in glutamic acid decarboxylase 67 and gamma-aminobutanoate transaminase mRNa in the hypothalamus); Muscimol (injection of 0.001 mg/g body weight reduces GABA-T mRNA level 15fold; i.p. injection of sexually regressed female goldfish results in significant increase in serum luteinising hormone after 6 h. About 10fold decrease in glutamic acid decarboxylase 65 and 15fold in gamma-aminobutanoate transaminase mRNa in the hypothalamus)
Source tissue: brain; hypothalamus; telencephalon
Names used: GABA-T; GABA-transaminase

Wu, C.; Zhou, S.; Zhang, Q.; Zhao, W.; Peng, Y. Molecular cloning and differential expression of an gamma-aminobutyrate transaminase gene, OsGABA-T, in rice (Oryza sativa) leaves infected with blast fungus (2006), J. Plant Res., 119, 663-669.
Organisms: Oryza sativa
Substrates and products: 4-aminobutanoate + 2-oxoglutarate -> 4-oxobutanoate + L-glutamate
Cofactors: pyridoxal 5'-phosphate
Source tissue: leaf (infected with blast fungus Magnaporthe grisea)
Molecular weight: 53060 Da (calculated from sequence of cDNA)
pI: 5.97 (calculated from sequence of cDNA)
Cloning: expressed in Escherichia coli strain XL1-Blue
Names used: GABA-T

Sonnewald, U.; Kortner, T.M.; Qu, H.; Olstad, E.; Sunol, C.; Bak, L.K.; Schousboe, A.; Waagepetersen, H.S. Demonstration of extensive GABA synthesis in the small population of GAD positive neurons in cerebellar cultures by the use of pharmacological tools (2006), Neurochem. Int., 48, 572-578.
Organisms: Mus musculus
Inhibitors (-): gamma-vinyl 4-aminobutanoate (0.1 mM, complete inhibition)
Source tissue: cerebellum
Names used: GABA-T

Henjum, S.; Hassel, B. High-affinity GABA uptake and GABA-metabolizing enzymes in pig forebrain white matter: a quantitative study (2007), Neurochem. Int., 50, 365-370.
Organisms: Sus scrofa
Source tissue: forebrain (20% of the activity in grey matter)
Names used: GABA transaminase; GABA-T

Clift, M.D.; Ji, H.; Deniau, G.P.; OHagan, D.; Silverman, R.B. Enantiomers of 4-amino-3-fluorobutanoic acid as substrates for gamma-aminobutyric acid aminotransferase. Conformational probes for GABA binding (2007), Biochemistry, 46, 13819-13828.
Organisms: Sus scrofa
Protein: ABAT (P80147)
Substrates and products: (R)-4-amino-3-fluorobutanoic acid -> 4-aminobut-2-enoic acid + HF; (R,S)-4-amino-3-fluorobutanoic acid -> 4-aminobut-2-enoic acid + HF (neither enantiomer is a substrate for transamination. The rate of elimination of HF from the (R)-enantiomer is at least 10 times greater than that for the (S)-enantiomer); gamma-aminobutyric acid -> ?
Inhibitors (-): (R,S)-4-amino-3-fluorobutanoic acid (the (R)-enantiomer inhibits the transamination of gamma-aminobutanoic acid 10 times more effectively than the (S)-enantiomer. On binding of free 4-amino-3-fluorobutanoic acid to enzyme the optimal conformation places the C-NH3 + and C-F bonds gauche in the (R)-enantiomer but anti in the (S)-enantiomer)
KM: 0.045 mM for (R,S)-4-amino-3-fluorobutanoic acid (pH 8.5); 0.059 mM for (R)-4-amino-3-fluorobutanoic acid (pH 8.5); 2.6 mM for gamma-aminobutanoic acid (pH 8.5)
Specific activity: 0.89 µmol/min/mg (pH 8.5)
Source tissue: brain

Clift, M.D.; Silverman, R.B. Synthesis and evaluation of novel aromatic substrates and competitive inhibitors of GABA aminotransferase (2008), Bioorg. Med. Chem. Lett., 18, 3122-3125.
Organisms: Sus scrofa
Protein: ABAT (P80147)
Substrates and products: 3-(aminomethyl)benzoic acid + 2-oxoglutarate -> 3-(iminomethyl)benzoic acid + L-glutamate (3.4% of the activity with 4-aminobutanoate); 4-aminobutanoate + 2-oxoglutarate -> 4-oxobutanoate + L-glutamate; [2-(aminomethyl)phenyl]acetic acid + 2-oxoglutarate -> (2-formylphenyl)acetic acid + L-glutamate (5.65% of the activity with 4-aminobutanoate); [3-(aminomethyl)phenyl]acetic acid + 2-oxoglutarate -> (3-formylphenyl)acetic acid + L-glutamate (0.78% of the activity with 4-aminobutanoate)
Inhibitors (-): 3-(aminomethyl)benzoic acid (poor competitive inhibitor); [2-(aminomethyl)phenyl]acetic acid (poor competitive inhibitor); [3-(aminomethyl)phenyl]acetic acid (poor competitive inhibitor)
Source tissue: liver
Crystal structure: docking calculations for substrates 3-(aminomethyl)benzoic acid, [3-(aminomethyl)phenyl]acetic acid and [2-(aminomethyl)phenyl]acetic acid, using the crystallographic structure of the enzyme in complex with vigabatrin

Wang, Q.P.; Jammoul, F.; Duboc, A.; Gong, J.; Simonutti, M.; Dubus, E.; Craft, C.M.; Ye, W.; Sahel, J.A.; Picaud, S. Treatment of epilepsy: the GABA-transaminase inhibitor, vigabatrin, induces neuronal plasticity in the mouse retina (2008), Eur. J. Neurosci., 27, 2177-2187.
Organisms: Mus musculus
Inhibitors (-): vigabatrin (triggers a massive synaptic plasticity in retinal areas showing a normal layering of the retina shown by the withdrawal of rod but not cone photoreceptor terminals from the outer plexiform layers towards their cell bodies. Both rod bipolar cells and horizontal cells exhibit dendritic sprouting into the photoreceptor nuclear layer. Withdrawing rod photoreceptors appear to form ectopic contacts with growing postsynaptic dendrites. Neuronal plasticity is highly suggestive of an impaired glutamate release by photoreceptors)
Source tissue: retina (retinal tissue of albino mice treated with two vigabatrin doses)

Brozoski, T.J.; Spires, T.J.; Bauer, C.A. Vigabatrin, a GABA transaminase inhibitor, reversibly eliminates tinnitus in an animal model (2007), J. Assoc. Res. Otolaryngol., 8, 105-118.
Organisms: Rattus norvegicus
Inhibitors (-): vigabatrin (chronical administration via drinking water at 30 and 81 mg per kg and day. Vigabatrin completely and reversibly eliminates the psychophysical evidence of tinnitus at both doses)
Application: medicine (chronical administration of vigabatrin with drinking water completely and reversibly eliminates the psychophysical evidence of tinnitus)

Mayer, J.; Cook, A.M. Homotaurine metabolized to 3-sulfopropanoate in Cupriavidus necator H16: enzymes and genes in a patchwork pathway (2009), J. Bacteriol., 191, 6052-6058.
Organisms: Cupriavidus necator
Protein: gabT (Q0K2K2)
Natural substrates and products: 3-aminopropanesulfonate + 2-oxoglutarate -> 3-sulfopropanal + L-glutamate (substrate is homotaurine); 4-aminobutyrate + 2-oxoglutarate -> 4-oxobutanoate + L-glutamate
Cofactors: pyridoxal 5'-phosphate (cofactor remains bound during purification)
Activators (+): 4-aminobutyrate (induction during growth with 4-aminobutyrate (GABA))
KM: 6.3 mM for 2-oxoglutarate (Km apparent value); 8.5 mM for 3-Aminopropanesulfonate (Km apparent value); 9.9 mM for 4-aminobutyrate (Km apparent value)
Specific activity: specific activity is 52% with oxaloacetate as amino group acceptor (normalized to that with 2-oxoglutarate (100%: 46 mkat/kg protein)), the donor is homotaurine; specific activity is 59% with glyoxalate as amino group acceptor (normalized to that with 2-oxoglutarate (100%: 46 mkat/kg protein)), the donor is homotaurine; specific activity is 63% with pyruvate as amino group acceptor (normalized to that with 2-oxoglutarate (100%: 46 mkat/kg protein)), the donor is homotaurine; specific activity is 9% with 2-oxobutyrate as amino group acceptor (normalized to that with 2-oxoglutarate (100%: 46 mkat/kg protein)), the donor is homotaurine; specific activity of 0.02 mkat/kg protein is detected in crude cell extracts of Cupriavidus necator grown with ammonium as the sole nitrogen source, substrate is homotaurine; specific activity of 0.03 mkat/kg protein is detected in crude cell extracts of Cupriavidus necator grown with ammonium as the sole nitrogen source, substrate is 4-aminobutyrate; specific activity of 6.5 mkat/kg protein is detected in crude cell extracts of Cupriavidus necator grown with 4-aminobutyrate as the sole nitrogen source, substrate is homotaurine; specific activity of 8.0 mkat/kg protein is detected in crude cell extracts of Cupriavidus necator grown with homotaurine as the sole nitrogen source, substrate is succinate semialdehyde; specific activity of 8.2 mkat/kg protein is detected in crude cell extracts of Cupriavidus necator grown with 4-aminobutyrate as the sole nitrogen source, substrate is 4-aminobutyrate; specific activity of 8.3 mkat/kg protein is detected in crude cell extracts of Cupriavidus necator grown with homotaurine as the sole nitrogen source, substrate is homotaurine; specific activity of 9.9 mkat/kg protein is detected in crude cell extracts of Cupriavidus necator grown with homotaurine as the sole nitrogen source, substrate is 4-aminobutyrate; specific activity with 3-aminopropanoate, taurine, (S)-cysteate, 3-aminopropanol or 4-aminobutanol as substrates is not detected; specific activity, normalized to that with homotaurine (100%: 271 mkat/kg protein), is 226% with 5-aminovalerate 6-aminocapronate as substrate; specific activity, normalized to that with homotaurine (100%: 271 mkat/kg protein), is 25% with 6-aminocapronate as substrate; specific activity, normalized to that with homotaurine (100%: 271 mkat/kg protein), is 270% with 4-aminobutyrate as substrate
Function: metabolism (GABA metabolism)
Expression: up-regulated (transcript is detected inducibly in both homotaurine and GABA-grown cells)
Source tissue: cell culture
Subunits: homodimer (gel filtration)
Molecular weight: 45000 Da (denaturated protein, determined by SDS-PAGE); 120000 Da (mass of native protein, determined by gel filtration)
pH optimum: 9
pH range: 7.2-10 (enzyme activity is detected)
Purification: by anion exchange chromatography
Names used: aminobutyrate transaminase; GABA transaminase; GABA:2-oxoglutarate aminotransferase; GabT; homotaurine:2-oxoglutarate aminotransferase

Ludewig, F.; Hueser, A.; Fromm, H.; Beauclair, L.; Bouche, N. Mutants of GABA transaminase (POP2) suppress the severe phenotype of succinic semialdehyde dehydrogenase (ssadh) mutants in Arabidopsis (2008), PLoS ONE, 3, e3383.
Organisms: Arabidopsis thaliana
Substrates and products: 4-aminobutanoate + 2-oxoglutarate -> 4-oxobutanoate + L-glutamate
Cofactors: pyridoxal 5'-phosphate
Localisation: mitochondrion
Variants: mutants of GABA transaminase suppress the severe phenotype of succinic semialdehyde dehydrogenase mutants in Arabidopsis
Names used: GABA transaminase; GABA-T; Pop2

Tao, Y.H.; Xu, H.B.; Yang, X.L. Inactivation of GABA transaminase by 3-chloro-1-(4-hydroxyphenyl)propan-1-one (2009), Bioorg. Med. Chem. Lett., 19, 731-734.
Organisms: Homo sapiens
Substrates and products: 4-aminobutanoate + 2-oxoglutarate -> 4-oxobutanoate + L-glutamate
Cofactors: pyridoxal 5'-phosphate
Inhibitors (-): (Z)-4-amino-2-butenoic acid; 3-chloro-1-(4-hydroxyphenyl)propan-1-one (irreversible and potent inhibitor, about 30% residual activity at 0.06 mM, 2-oxoglutarate prevents the enzyme from inactivation); 4-hydroxybenzaldehyde (competitive inhibitor of GABA transaminase); vigabatrin
IC50: 0.00399 mM for 3-chloro-1-(4-hydroxyphenyl)propan-1-one; 0.0165 mM for 4-hydroxybenzaldehyde
Names used: GABA transaminase; GABA-T

Renault, H.; Roussel, V.; El Amrani, A.; Arzel, M.; Renault, D.; Bouchereau, A.; Deleu, C. The Arabidopsis pop2-1 mutant reveals the involvement of GABA transaminase in salt stress tolerance (2010), BMC Plant Biol., 10, 20.
Organisms: Arabidopsis thaliana
Substrates and products: 4-aminobutanoate + 2-oxoglutarate -> 4-oxobutanoate + L-glutamate
Cofactors: pyridoxal 5'-phosphate
Function: physiological function (GABA-T acts in salt responses in linking N and C metabolisms in roots, GABA-T is the most responsive step of GABA metabolism upon NaCl stress)
Source tissue: root; shoot
Variants: the GABA transaminase loss-of-function mutant pop2-1 is oversensitive to ionic stress but not to osmotic stress
Names used: GABA transaminase; GABA-T; pollen-pistil incompatibility 2; Pop2

Suzuki, Y.; Takahashi, H.; Fukuda, M.; Hino, H.; Kobayashi, K.; Tanaka, J.; Ishii, E. Beta-hydroxybutyrate alters GABA-transaminase activity in cultured astrocytes (2009), Brain Res., 1268, 17-23.
Organisms: Rattus norvegicus
Protein: Abat (P50554)
Substrates and products: 4-aminobutanoate + 2-oxoglutarate -> 4-oxobutanoate + L-glutamate
Cofactors: pyridoxal 5'-phosphate
Expression: down-regulated (when beta-hydroxybutyrate (10 mM) is added to culture medium, GABA-transaminase mRNA expression is significantly suppressed in time- and dose-dependent manners, GABA-T enzymatic activity in beta-hydroxybutyrate-treated astrocytes is also suppressed, in accordance with its gene expression)
Source tissue: astrocyte
Names used: GABA transaminase; GABA-T

Clark, S.M.; Di Leo, R.; Dhanoa, P.K.; Van Cauwenberghe, O.R.; Mullen, R.T.; Shelp, B.J. Biochemical characterization, mitochondrial localization, expression, and potential functions for an Arabidopsis gamma-aminobutyrate transaminase that utilizes both pyruvate and glyoxylate (2009), J. Exp. Bot., 60, 1743-1757.
Organisms: Arabidopsis thaliana, Arabidopsis thaliana Wassilewskija, Arabidopsis thaliana Col-0
Protein: POP2 (Q94CE5) (subunit) [Arabidopsis thaliana]
Substrates and products: 4-aminobutanoate + glyoxylate -> 4-oxobutanoate + glycine [Arabidopsis thaliana, Arabidopsis thaliana Wassilewskija, Arabidopsis thaliana Col-0]; 4-aminobutanoate + pyruvate -> 4-oxobutanoate + L-alanine [Arabidopsis thaliana, Arabidopsis thaliana Wassilewskija, Arabidopsis thaliana Col-0]; cannot utilize 2-oxoglutarate as amino acceptor [Arabidopsis thaliana, Arabidopsis thaliana Wassilewskija, Arabidopsis thaliana Col-0]
Cofactors: pyridoxal 5'-phosphate [Arabidopsis thaliana]
Inhibitors (-): beta-Alanine (competitive inhibitor of pyruvate-dependent GABA-T activity) [Arabidopsis thaliana]; glycine (competitive inhibitor of pyruvate-dependent GABA-T activity) [Arabidopsis thaliana]; ornithine (competitive inhibitor of pyruvate-dependent GABA-T activity) [Arabidopsis thaliana]; vigabatrin (competitive inhibitor of pyruvate-dependent GABA-T activity) [Arabidopsis thaliana]
Ki: 0.46 mM for ornithine [Arabidopsis thaliana]; 0.55 mM for beta-Alanine [Arabidopsis thaliana]; 0.62 mM for vigabatrin [Arabidopsis thaliana]; 3.7 mM for glycine [Arabidopsis thaliana]
KM: 0.014 mM for 4-Oxobutanoate (with L-alanine as cosubstrate, in 50 mM TABS (pH 9), 1.5 mM dithiothreitol, 0.625 mM EDTA, 0.1 mM pyridoxal 5'-phosphate, 10% (v/v) glycerol, at 30°C) [Arabidopsis thaliana]; 0.11 mM for glyoxylate (in 50 mM TABS (pH 9), 1.5 mM dithiothreitol, 0.625 mM EDTA, 0.1 mM pyridoxal 5'-phosphate, 10% (v/v) glycerol, at 30°C) [Arabidopsis thaliana]; 0.14 mM for pyruvate (in 50 mM TABS (pH 9), 1.5 mM dithiothreitol, 0.625 mM EDTA, 0.1 mM pyridoxal 5'-phosphate, 10% (v/v) glycerol, at 30°C) [Arabidopsis thaliana]; 0.18 mM for 4-aminobutanoate (with glyoxylate as cosubstrate, in 50 mM TABS (pH 9), 1.5 mM dithiothreitol, 0.625 mM EDTA, 0.1 mM pyridoxal 5'-phosphate, 10% (v/v) glycerol, at 30°C) [Arabidopsis thaliana]; 0.34 mM for 4-aminobutanoate (with pyruvate as cosubstrate, in 50 mM TABS (pH 9), 1.5 mM dithiothreitol, 0.625 mM EDTA, 0.1 mM pyridoxal 5'-phosphate, 10% (v/v) glycerol, at 30°C) [Arabidopsis thaliana]; 2.4 mM for L-alanine (with 4-oxobutanoate as cosubstrate, in 50 mM TABS (pH 9), 1.5 mM dithiothreitol, 0.625 mM EDTA, 0.1 mM pyridoxal 5'-phosphate, 10% (v/v) glycerol, at 30°C) [Arabidopsis thaliana]
kcat: 6.9 s-1 for 4-aminobutanoate (with glyoxylate as cosubstrate, in 50 mM TABS (pH 9), 1.5 mM dithiothreitol, 0.625 mM EDTA, 0.1 mM pyridoxal 5'-phosphate, 10% (v/v) glycerol, at 30°C) [Arabidopsis thaliana]; 9.7 s-1 for glyoxylate (in 50 mM TABS (pH 9), 1.5 mM dithiothreitol, 0.625 mM EDTA, 0.1 mM pyridoxal 5'-phosphate, 10% (v/v) glycerol, at 30°C) [Arabidopsis thaliana]; 10.6 s-1 for pyruvate (in 50 mM TABS (pH 9), 1.5 mM dithiothreitol, 0.625 mM EDTA, 0.1 mM pyridoxal 5'-phosphate, 10% (v/v) glycerol, at 30°C) [Arabidopsis thaliana]; 10.6 s-1 for 4-aminobutanoate (with pyruvate as cosubstrate, in 50 mM TABS (pH 9), 1.5 mM dithiothreitol, 0.625 mM EDTA, 0.1 mM pyridoxal 5'-phosphate, 10% (v/v) glycerol, at 30°C) [Arabidopsis thaliana]; 10.8 s-1 for 4-Oxobutanoate (with L-alanine as cosubstrate, in 50 mM TABS (pH 9), 1.5 mM dithiothreitol, 0.625 mM EDTA, 0.1 mM pyridoxal 5'-phosphate, 10% (v/v) glycerol, at 30°C) [Arabidopsis thaliana]; 15.4 s-1 for L-alanine (with 4-oxobutanoate as cosubstrate, in 50 mM TABS (pH 9), 1.5 mM dithiothreitol, 0.625 mM EDTA, 0.1 mM pyridoxal 5'-phosphate, 10% (v/v) glycerol, at 30°C) [Arabidopsis thaliana]
kcat/KM: 6.4 mM-1 s-1 for L-alanine (with 4-oxobutanoate as cosubstrate, in 50 mM TABS (pH 9), 1.5 mM dithiothreitol, 0.625 mM EDTA, 0.1 mM pyridoxal 5'-phosphate, 10% (v/v) glycerol, at 30°C) [Arabidopsis thaliana]; 31 mM-1 s-1 for 4-aminobutanoate (with pyruvate as cosubstrate, in 50 mM TABS (pH 9), 1.5 mM dithiothreitol, 0.625 mM EDTA, 0.1 mM pyridoxal 5'-phosphate, 10% (v/v) glycerol, at 30°C) [Arabidopsis thaliana]; 39 mM-1 s-1 for 4-aminobutanoate (with glyoxylate as cosubstrate, in 50 mM TABS (pH 9), 1.5 mM dithiothreitol, 0.625 mM EDTA, 0.1 mM pyridoxal 5'-phosphate, 10% (v/v) glycerol, at 30°C) [Arabidopsis thaliana]; 76 mM-1 s-1 for pyruvate (in 50 mM TABS (pH 9), 1.5 mM dithiothreitol, 0.625 mM EDTA, 0.1 mM pyridoxal 5'-phosphate, 10% (v/v) glycerol, at 30°C) [Arabidopsis thaliana]; 88 mM-1 s-1 for glyoxylate (in 50 mM TABS (pH 9), 1.5 mM dithiothreitol, 0.625 mM EDTA, 0.1 mM pyridoxal 5'-phosphate, 10% (v/v) glycerol, at 30°C) [Arabidopsis thaliana]; 770 mM-1 s-1 for 4-Oxobutanoate (with L-alanine as cosubstrate, in 50 mM TABS (pH 9), 1.5 mM dithiothreitol, 0.625 mM EDTA, 0.1 mM pyridoxal 5'-phosphate, 10% (v/v) glycerol, at 30°C) [Arabidopsis thaliana]
Expression: up-regulated (expression is highest in roots and increases as a function of leaf development) [Arabidopsis thaliana]
Localisation: mitochondrion [Arabidopsis thaliana]
Source tissue: root [Arabidopsis thaliana]
pH optimum: 9 (for pyruvate-dependent GABA-T activity) [Arabidopsis thaliana]
pH range: 8.5-10 [Arabidopsis thaliana]
Cloning: co-expression of the truncated GABA-T cDNA with the GroES/ELmolecular chaperone complex in Escherichia coli BL-21(DE3) Rosetta (pLysS) cells, and GABA-T is expressed in Nicotiana tabacum BY-2 cells [Arabidopsis thaliana]
Purification: ProBond nickel resin column chromatography [Arabidopsis thaliana]
Names used: GABA-T [Arabidopsis thaliana]; gamma-aminobutyrate transaminase [Arabidopsis thaliana]

Clark, S.M.; Di Leo, R.; Van Cauwenberghe, O.R.; Mullen, R.T.; Shelp, B.J. Subcellular localization and expression of multiple tomato gamma-aminobutyrate transaminases that utilize both pyruvate and glyoxylate (2009), J. Exp. Bot., 60, 3255-3267.
Organisms: Solanum lycopersicum
Protein: GABA-TP3 (Q84P52), GABA-TP2 (Q84P53), GABA-TP1 (Q84P54)
Substrates and products: 4-aminobutanoate + glyoxylate -> 4-oxobutanoate + glycine; 4-aminobutanoate + pyruvate -> 4-oxobutanoate + L-alanine
Cofactors: pyridoxal 5'-phosphate
Specific activity: 0.0183 µmol/min/mg (isoform GABA-T2, using pyruvate as amino cceptor); 0.0209 µmol/min/mg (isoform GABA-T2, using glyoxylate as amino cceptor); 0.1785 µmol/min/mg (isoform GABA-T3, using glyoxylate as amino acceptor); 0.2065 µmol/min/mg (isoform GABA-T3, using pyruvate as amino acceptor); 3.495 µmol/min/mg (isoform GABA-T1, using glyoxylate as amino acceptor); 5.79 µmol/min/mg (isoform GABA-T1, using pyruvate as amino acceptor)
Function: physiological function (isoform GABA-T1 plays the predominant role in GABA metabolism in vegetative tissue)
Localisation: mitochondrion (isoform GABA-T1)
Source tissue: carpel; fruit; fruit (highest expression in ripe fruit leaf at day 92); fruit (highest expression of in ripe fruit leaf at day 92); leaf; petal; root; stamen; stem
Cloning: full-length GABA-T1 isoform fused to the green fluorescent protein is expressed in Nicotiana tabacum, and GABA-T1 isoform is co-expressed with the GroES/EL molecular chaperone complex in Escherichia coli BL-21(DE3) Rosetta (pLysS) cells; full-length GABA-T2 isoform fused to the green fluorescent protein is expressed in Nicotiana tabacum, and GABA-T2 isoform is co-expressed with the GroES/EL molecular chaperone complex in Escherichia coli BL-21(DE3) Rosetta (pLysS) cells; full-length GABA-T3 isoform fused to the green fluorescent protein is expressed in Nicotiana tabacum, and GABA-T3 isoform is co-expressed with the GroES/EL molecular chaperone complex in Escherichia coli BL-21(DE3) Rosetta (pLysS) cells
Names used: GABA-T1 (isoform); GABA-T2 (isoform); GABA-T3 (isoform); gamma-aminobutyrate transaminases; gamma-aminobutyric acid transaminase